Organism: Homo sapiens
Source: UniProt family, family

Members (7):
- MTPAP, TENT2, TENT4A, TENT4B, TUT1, TUT4, TUT7

Category: DNA polymerase type-B-like